PIDD1 (p53-induced death domain protein 1)
Homo sapiens, CollecTRI2

Regulator class: candidate transcription cofactor
Content: signed links from curated resources and from text mining of abstracts (ExTRI2); counts in brackets are statements of an increase or a decrease

Activated targets (1):
- CASP2 (caspase 2): ExTRI2 (8 up, 0 down); PMID 35343572, 16434054, 31427511, 16360037, 33350486, 33414379, 15983031, 37880421 and 1 more

Repressed targets (1):
- RAE1 (ribonucleic acid export 1): ExTRI2; PMID 31285853

Targets with no sign in the literature, given a positive sign by the database's default rules (1):
- NFE2L2 (NFE2 like bZIP transcription factor 2): ExTRI2; PMID 31455821
